EC 2.7.7.48: RNA-directed RNA polymerase (BRENDA) (part 7 of 17)
Reaction: nucleoside triphosphate + RNAn = diphosphate + RNAn+1

Protein in Bovine viral diarrhea virus 1: studied in [Zhong 1998, Carta 2011, Musiu 2020]; P19711 [Choi 2004]; P19711 (strains Marloie, NADL, and 3435) [Paeshuyse 2007]; P19711 (i.e. BVDV, from infected MDBK cells) [Tonelli 2009]
Natural substrates and products in Bovine viral diarrhea virus 1: nucleoside triphosphate + RNAn -> diphosphate + RNAn+1 [Musiu 2020]
Substrates and products in Bovine viral diarrhea virus 1: nucleoside triphosphate + RNAn -> diphosphate + RNAn+1 (the enzyme is active in an in vitro RNA polymerase assay using homopolymeric RNA or BVDV minigenomic RNA templates. The major product is a covalently linked double-stranded molecule. In addition, a nucleotide-nonspecific and template-independent terminal nucleotidyl transferase activity is observed) [Zhong 1998]; nucleoside triphosphate + RNAn -> diphosphate + RNAn+1 [Paeshuyse 2007]
Activators (+) in Bovine viral diarrhea virus 1: GTP (required for de novo (primer-independent) initiation) [Choi 2004]
Inhibitors (-) in Bovine viral diarrhea virus 1: 1-[2-(diethylamino)ethyl]-6-(1H-imidazol-1-yl)-1,3-dihydro-2H-benzimidazol-2-one [Paeshuyse 2007]; 5-[(4-bromophenyl)methyl]-2-phenyl-5H-imidazo[4,5-c]pyridine [Paeshuyse 2007]; ethyl 2-methylimidazo[1,2-a]pyrrolo[2,3-c]pyridin-8-carboxylate (AG110, potent inhibitor of pestivirus replication, does not inhibit the in vitro activity of recombinant bovine viral diarrhea virus RdRp but inhibits the activity of bovine viral diarrhea virus replication complexes) [Paeshuyse 2007]; N-propyl-N-[2-(2H-1,2,4-triazino[5,6-b]indol-3-ylthio)ethyl]-1-propanamine (VP32947) [Paeshuyse 2007]; 1-(2,5-difluorophenyl)-3-(2,5-difluorophenyl)triazene [Tonelli 2009]; 1-(2,5-difluorophenyl)-3-(3'-trifluoromethylphenyl)triazene [Tonelli 2009]; 1-(2,5-difluorophenyl)-3-phenyltriazene [Tonelli 2009]; 1-(2,5-difluorophenyl)azopyrrolidine [Tonelli 2009]; 1-(3,4-dichlorophenyl)azopyrrolidine [Tonelli 2009]; 1-(3-bromophenyl)azopiperidine [Tonelli 2009]; 1-(3-bromophenyl)azopyrrolidine [Tonelli 2009]; 1-(3-chloro)-3-phenyltriazene N-methyl [Tonelli 2009]; 1-(3-chlorophenyl)azopiperidine [Tonelli 2009]; 1-(3-chlorophenyl)azopyrrolidine [Tonelli 2009]; 1-(3-nitrophenyl)-3-(3'-nitrophenyl)triazene [Tonelli 2009]; 1-(3-nitrophenyl)-3-methyl-3-phenyltriazene [Tonelli 2009]; 1-(3-nitrophenyl)-3-phenyltriazene [Tonelli 2009]; 1-(3-nitrophenyl)azopiperidine [Tonelli 2009]; 1-(3-nitrophenyl)azopyrrolidine [Tonelli 2009]; 1-(3-trifluoromethylphenyl)azopyrrolidine [Tonelli 2009]; 1-(4-bromophenyl)azopiperidine [Tonelli 2009]; 1-(4-bromophenyl)azopyrrolidine [Tonelli 2009]; 1-(4-chlorophenyl)azopiperidine [Tonelli 2009]; 1-(4-chlorophenyl)azopyrrolidine [Tonelli 2009]; 1-(4-methoxyphenyl)azopyrrolidine [Tonelli 2009]; 1-(4-methylphenyl)-3-methyl-3-phenyltriazene [Tonelli 2009]; 1-(4-nitrophenyl)azopyrrolidine [Tonelli 2009]; 1-methyl-4-(2,5-difluorophenylazo)piperazine [Tonelli 2009]; 1-methyl-4-(phenylazo)piperazine [Tonelli 2009]; 1-phenyl-3-(3'-trifluoromethylphenyl)triazene [Tonelli 2009]; 1-phenyl-3-benzyltriazene [Tonelli 2009]; 1-phenyl-3-methyl-3-benzyltriazene [Tonelli 2009]; 1-phenyl-3-phenyltriazene [Tonelli 2009]; 1-phenyl-azopiperidine [Tonelli 2009]; 1-phenyl-azopyrrolidine [Tonelli 2009]; 1-phenylazo-4-oxopiperidine [Tonelli 2009]; 1-[1-(2,5-difluorophenyl)-3-(3-trifluoromethylphenyl)-triazen-3-yl]-N,N-dimethyl-3-propanamine [Tonelli 2009]; 1-[1-(2,5-difluorophenyl)-3-phenyltriazen-3-yl]-N,N-dimethyl-3-propanamine [Tonelli 2009]; 1-[1-(2,6-difluorophenyl)-3-phenyltriazen-3-yl]-N,N-dimethyl-3-propanamine [Tonelli 2009]
Inhibitors (-) in Bovine viral diarrhea virus 1: 1-[1-(3-nitrophenyl)-3-phenyltriazen-3-yl]-N,N-dimethyl-3-propanamine [Tonelli 2009]; 2'-C-ethynylcytidine [Tonelli 2009]; 2'-C-methylguanosine [Tonelli 2009]; 2,3-dimethyl-N-{[(1S,9aR)-9a-methyloctahydro-2H-quinolizin-1-yl]methyl}-4-[(E)-phenyldiazenyl]aniline [Tonelli 2009]; 2,3-dimethyl-N-{[(1S,9aR)-9a-methyloctahydro-2H-quinolizin-1-yl]methyl}-4-{(E)-[3-(trifluoromethyl)phenyl]diazenyl}aniline [Tonelli 2009]; 3-(3-nitrophenylazo)cytisine [Tonelli 2009]; 3-(4-chlorophenylazo)cytisine [Tonelli 2009]; 3-[(1S,9aR)-octahydro-2H-quinolizin-1-ylmethyl]-1-phenyl-3-(trifluoromethylphenyl)triazene [Tonelli 2009]; 4-phenylazo-1-(phenyl)piperazine [Tonelli 2009]; 4-phenylazo-1-(pyrimidin-2'-yl)piperazine [Tonelli 2009]; 4-[(E)-(2,4-difluorophenyl)diazenyl]-N-[[(1S,9aR)-9a-methyloctahydro-2H-quinolizin-1-yl]methyl]-5,6,7,8-tetrahydronaphthalen-1-amine} [Tonelli 2009]; 4-[(E)-(2,5-difluorophenyl)diazenyl]-N-[[(1S,9aR)-9a-methyloctahydro-2H-quinolizin-1-yl]methyl]-5,6,7,8-tetrahydronaphthalen-1-amine} [Tonelli 2009]; 6-azauridine [Tonelli 2009]; acycloguanosine [Tonelli 2009]; Ethyl 4-(phenylazo)-piperazincarboxylate [Tonelli 2009]; RdRp inhibition and antiviral potencies of the inhibitor compounds, overview [Tonelli 2009]; Mycophenolic acid [Tonelli 2009]; N'-[4-(2,5-difluorophenylazo)phenyl]-N,N-dimethylpropane-1,3-diamine [Tonelli 2009]; N'-[4-(2,6-difluorophenylazo)phenyl]-N,N-dimethylpropane-1,3-diamine [Tonelli 2009]; N,N-dimethyl-1-(1,3-diphenyltriazen-3-yl)-3-propanamine [Tonelli 2009]; N,N-dimethyl-1-[1-(4-nitrophenyl)-3-phenyltriazen-3-yl]-3-propanamine [Tonelli 2009]; N,N-dimethyl-1-[1-phenyl-3-(3-trifluoromethylphenyl)triazen-3-yl]-3-propanamine [Tonelli 2009]; N,N-dimethyl-1-[3-phenyl-1-(p-tolyl)triazen-3-yl]-3-propanamine [Tonelli 2009]; N,N-dimethyl-N'-4-(4'-tolylazo)phenylpropane-1,3-diamine [Tonelli 2009]; N,N-dimethyl-N'-[4-(3-nitrophenylazo)phenyl]propane-1,3-diamine [Tonelli 2009]; N,N-dimethyl-N'-[4-(4-nitrophenylazo)phenyl]propane-1,3-diamine [Tonelli 2009]; N-[[(1S,9aR)-9a-methyloctahydro-2H-quinolizin-1-yl]methyl]-4-[(E)-phenyldiazenyl]-5,6,7,8-tetrahydronaphthalen-1-amine} [Tonelli 2009]; N-[[(1S,9aR)-9a-methyloctahydro-2H-quinolizin-1-yl]methyl]-4-[(E)-[3-(trifluoromethyl)phenyl]diazenyl]-5,6,7,8-tetrahydronaphthalen-1-amine} [Tonelli 2009]; ribavirin [Tonelli 2009]; [N,N-dimethyl-N'-(4-phenylazophenyl)]propane-1,3-diamine [Tonelli 2009]; 1,3-bis-(4-chloro-1H(3H)-triazolo[4,5-g]quinoline)propan-2-one (moderate antiproliferative activity for the cell lines tested) [Carta 2011]
Inhibitors (-) in Bovine viral diarrhea virus 1: 3-benzyl-5-chloropyrido[3,2-g]quinoxalin-2(1H)-one (moderate antiproliferative activity for the cell lines tested) [Carta 2011]; 4-chloro-2-(4-nitrophenyl)-3H-imidazo[4,5-g]quinoline (in addition, inhibitory to the recombinant hepacivirus enzyme. Compound shows no cytotoxicity for the various cell lines tested, exception made for HepG-2 cells) [Carta 2011]; 5-chloro-3-phenylpyrido[3,2-g]quinoxalin-2(1H)-one (compound is equally cytotoxic for all cell lines tested) [Carta 2011]; the CSFC analogues 2-(2-furanyl)-N-(6-methyl-2-benzothiazolyl)-4-quinolinecarboxamide and 2-phenyl-N-(1-phenyl-1H-pyrazol-3-yl)-4-quinolinecarboxamide do not inhibit the in vitro activity of recombinant Bovine viral diarrhea virus RNA-dependent RNA polymerase but inhibit the activity of Bovine viral diarrhea virus replication complexes [Musiu 2020]
IC50 in Bovine viral diarrhea virus 1: 0.00006 mM for 4-chloro-2-(4-nitrophenyl)-3H-imidazo[4,5-g]quinoline (pH 7.0, 22°C) [Carta 2011]; 0.0004 mM for 1,3-bis-(4-chloro-1H(3H)-triazolo[4,5-g]quinoline)propan-2-one (pH 7.0, 22°C) [Carta 2011]; 0.001 mM for 5-chloro-3-phenylpyrido[3,2-g]quinoxalin-2(1H)-one (pH 7.0, 22°C) [Carta 2011]; 0.0012 mM for 3-benzyl-5-chloropyrido[3,2-g]quinoxalin-2(1H)-one (pH 7.0, 22°C) [Carta 2011]
Variants in Bovine viral diarrhea virus 1: E291G (mutant is insensitive against inhibitor ethyl 2-methylimidazo[1,2-a]pyrrolo[2,3-c]pyridin-8-carboxylate) [Paeshuyse 2007]; F224S (mutant is insensitive against inhibitors ethyl 2-methylimidazo[1,2-a]pyrrolo[2,3-c]pyridin-8-carboxylate, 5-[(4-bromophenyl)methyl]-2-phenyl-5H-imidazo[4,5-c]pyridine, and VP32947) [Paeshuyse 2007]; F224P (2-phenyl-N-(1-phenyl-1H-pyrazol-3-yl)-4-quinolinecarboxamide (CSFCII) resistant bovine viral diarrhea virus variants carry the F224P mutation in the viral RNA-dependent RNA polymerase (RdRp)) [Musiu 2020]; F224Y/N264D (2-(2-furanyl)-N-(6-methyl-2-benzothiazolyl)-4-quinolinecarboxamide (CSFCI) resistant bovine viral diarrhea virus variants carry two mutations in the viral RNA-dependent RNA polymerase (RdRp), N264D and F224Y) [Musiu 2020]
Crystal structure in Bovine viral diarrhea virus 1: vapour-diffusion with sitting drops, structure of a truncated enzyme form (residues 71-679 with a C-terminal His tag), structure of a truncated enzyme form (residues 71-679 with a C-terminal His tag) complexed with GTP, determined at 2.9 A resolution [Choi 2004]
Cloning in Bovine viral diarrhea virus 1: expression in Sf9 cells infected with BVDV NS5B baculovirus [Zhong 1998]; expressed in Escherichia coli [Paeshuyse 2007]
Names used in Bovine viral diarrhea virus 1: RNA-dependent RNA polymerase [Choi 2004, Paeshuyse 2007, Musiu 2020]; RDRP [Paeshuyse 2007, Tonelli 2009, Musiu 2020]; RNA-dependent RNA-polymerase [Tonelli 2009]

Protein in Japanese encephalitis virus: studied in [Uchil 2003, Yu 2007, Kim 2007, Konkolova 2020, BRENDA reference 760229]; i.e. JEV [Yang 2009]; JEV [Villordo 2009]; O90417 (polyprotein; a flavivirus) [Surana 2014]
Natural substrates and products in Japanese encephalitis virus: nucleoside triphosphate + RNAn -> diphosphate + RNAn+1 (JEV NS5 protein can initiate RNA synthesis through a de novo initiation mechanism. JEV NS5 protein is more efficient in using negative-strand RNA templates, indicating that the JEV NS5 protein is involved in regulating the ratio of positive strand RNA to negative strand RNA) [Yu 2007]; NS5 is the largest and the most conserved of the flavivirus proteins. It contains an N-terminal methyl transferase domain and a C-terminal RdRp domain. The main enzymatic activity observed in extracts of infected cells with endogenous templates is the elongation of already initiated RNA synthesis [Villordo 2009]; flaviviral RNA-dependent RNA polymerases initiate replication of the single-stranded RNA genome in the absence of a primer. The template sequence 5'-CU-3' at the 3'-end of the flaviviral genome is highly conserved. Flaviviral RdRps require high concentrations of the second incoming nucleotide GTP to catalyze de novo template-dependent RNA synthesis. the conserved motif F of jRdRp occupies multiple conformations in absence of GTP. Motif F becomes ordered on GTP binding and occludes the nucleotide triphosphate entry tunnel [Surana 2014]; nucleoside triphosphate + RNAn -> diphosphate + RNAn+1 [Surana 2014]
Substrates and products in Japanese encephalitis virus: nucleoside triphosphate + RNAn -> diphosphate + RNAn+1 [Uchil 2003]; nucleoside triphosphate + RNAn -> diphosphate + RNAn+1 (JEV NS5 protein can initiate RNA synthesis through a de novo initiation mechanism. JEV NS5 protein is more efficient in using negative-strand RNA templates) [Yu 2007]; nucleoside triphosphate + RNAn -> diphosphate + RNAn+1 (uses JEV and dengue-2 virus 3' end plus- and minus-strand RNA templates, the incorporation of [32P]-UMP is much lower when using positive-strand RNA as template than when using negative-strand RNA - an almost 10fold difference in efficiency) [Yu 2007]; nucleoside triphosphate + RNAn -> diphosphate + RNAn+1 (the NS5 protein is able to use both plus- and minus-strand 3'-untranslated regions of the JEV genome as templates in the absence of a primer, with the latter RNA being a better template. Analysis of the RNA synthesis initiation site using the 3'-end 83 nucleotides of the JEV genome as a minimal RNA template reveals that the NS5 protein specifically initiates RNA synthesis from an internal site, U81, at the two nucleotides upstream of the 3'-end of the template) [Kim 2007]; nucleoside triphosphate + RNAn -> diphosphate + RNAn+1 (poly(A) RNA template) [Kim 2007]; formation of an RNA-RNA complex between the 5' and 3' terminal nucleotides of the viral genome is necessary for polymerase activity, template specificity for a flavivirus RdRp, analysis and mechanism, overview. Viral protein NS5 has the ability to bind RNA with high affinity [Villordo 2009]; ATP and GTP enzyme binding structures, detailed overview. The triphosphate moiety of GTP interacts with the side chains of basic residues from motif F (R460, K463, K471 and R474) and from motif E (R734 and R742) [Surana 2014]; nucleoside triphosphate + RNAn -> diphosphate + RNAn+1 (primer-free initiation assay with 13-nt RNA template, and ATP, CTP, FAM-UTP, and GTP, and additionally with a primer (5'-GUUCACACAGAUAAACUUCU-3') with a 6-FAM-labeled at the 5'-end in the primer extension assay) [Surana 2014]; ATP + RNAn -> diphosphate + RNAn+1 [Konkolova 2020]; CTP + RNAn -> diphosphate + RNAn+1 [Konkolova 2020]; GTP + RNAn -> diphosphate + RNAn+1 [Konkolova 2020]; UTP + RNAn -> diphosphate + RNAn+1 [Konkolova 2020]
Metals and ions in Japanese encephalitis virus: Mg2+ (dependent on divalent cations, Mn2+ is 20times more effective than Mg2+ at optimal concentration (3 mM)) [Yu 2007]; Mg2+ (Mg2+ is 20 times less effective than Mn2+ in coordinating the catalytic reaction of RdRp) [Yu 2007]; Mn2+ (dependent on divalent cations, Mn2+ is 20times more effective than Mg2+ at optimal concentration (3 mM)) [Yu 2007]; Mn2+ (Mn2+ is 20 times more effective than Mg2+ in coordinating the catalytic reaction of RdRp) [Yu 2007]; K+ (K+ exhibits a stimulatory effect at 25 mM, while the stimulatory effect decreases when the concentration of K+ is higher than 25 mM) [Kim 2007]; Mn2+ (dependent on Mn2+, optimal concentration at 2.5 mM) [Kim 2007]; no detectable level of RdRp activity is observed in the presence of 0.5 to 10 mM Mg2+ [Kim 2007]; Mn2+ (required, GTP binding reduces the affinity of jRdRp for RNA in the absence of Mn2+, binding affinity of jRdRp toward RNA in the presence of GTP/ATP is restored when Mn2+ ion is included in the reaction buffer) [Surana 2014]
Activators (+) in Japanese encephalitis virus: GTP (flaviviral RdRps require high concentrations of the second incoming nucleotide GTP to catalyze de novo template-dependent RNA synthesis. GTP stimulates de novo RNA synthesis by RdRp from Japanese encephalitis virus) [Surana 2014]
Inhibitors (-) in Japanese encephalitis virus: Ca2+ (no activity at 3 mM) [Yu 2007]; remdesivir triphosphate (remdesivir or its derivatives have the potential to become broad-spectrum antiviral agent effective against many RNA viruses) [Konkolova 2020]
IC50 in Japanese encephalitis virus: 0.00214 mM for remdesivir triphosphate (pH and temperature not specified in the publication) [Konkolova 2020]
KM in Japanese encephalitis virus: dissociation constants for the interaction of jRdRp with RNA in the presence/absence of NTPs and Mn2+ [Surana 2014]
Function in Japanese encephalitis virus: physiological function (Flavivirus replication occurs on the ER and is regulated by many mechanisms and factors. NS5, which consists of a C-terminal RNA-dependent RNA polymerase (RdRp) domain and an N-terminal methyltransferase domain, plays a pivotal role in genome replication and capping. The C-terminal RdRp domain acts as the polymerase for RNA synthesis and cooperates with diverse viral proteins to facilitate productive RNA proliferation within the replication complex. RdRp recognizes the initiation site of the genome via an RdRp-UTR interaction, the interaction between RdRp and NS3 promotes NTPase and helicase activity, and the interaction between the RdRp and the MTase is involved in new RNA synthesis. The RdRp is indispensable for flavivirus replication because of not only its own polymerase activity, but also its interactions with other viral proteins and RNAs, which leads to efficient genomic RNA replication) [BRENDA reference 760229]
Source tissue in Japanese encephalitis virus: in JEV-infected cells the viral RNA-dependent RNA polymerase NS5 colocalizes with the cellular metabolic protein glyceraldehyde-3-phosphate dehydrogenase, GAPDH, in the cytosol without direct protein-protein interaction [Yang 2009]; RdRp activity is associated with heavy cytoplasmic membrane fractions in the host cell [Villordo 2009]
Variants in Japanese encephalitis virus: D536A (inactive) [Yu 2007]; D536A (completely inactive enzyme) [Yu 2007]; D668A (inactive) [Yu 2007, Kim 2007]; D668A (completely inactive enzyme) [Yu 2007]; D669A (inactive) [Yu 2007]; D669A (completely inactive enzyme) [Yu 2007]; D669N (reduction in activity to about 5% relative to the parental NS5) [Yu 2007]; D669N (mutant shows a reduction in activity to about 5% relative to the wild type enzyme) [Yu 2007]; G605A (inactive) [Yu 2007]; G605A (completely inactive enzyme) [Yu 2007]; K691A (inactive) [Yu 2007]; K691A (completely inactive enzyme) [Yu 2007]; D541A (site-directed mutagenesis, the mutant's elongation activity is marginally reduced compared to the wild-type enzyme) [Surana 2014]; R734A (site-directed mutagenesis, the mutant catalyzes elongation almost identically to the wild-type enzyme) [Surana 2014]; R742A (site-directed mutagenesis, the mutant catalyzes elongation almost identically to the wild-type enzyme) [Surana 2014]; S604A (site-directed mutagenesis, the mutant's elongation activity is marginally reduced compared to the wild-type enzyme) [Surana 2014]; S604A-D541A (site-directed mutagenesis, the mutant shows no detectable primer extension activity) [Surana 2014]; S799A (site-directed mutagenesis, the mutant catalyzes elongation almost identically to the wild-type enzyme) [Surana 2014]; S799Y (site-directed mutagenesis, the mutant catalyzes elongation almost identically to the wild-type enzyme) [Surana 2014]
Subunits in Japanese encephalitis virus: x * 103000, SDS-PAGE [Yu 2007]
Molecular weight in Japanese encephalitis virus: 103000 Da (SDS-PAGE) [Yu 2007]; 105000 Da (SDS-PAGE) [Kim 2007]
pH optimum in Japanese encephalitis virus: 7.5-8 [Yu 2007]; 8 [Kim 2007]; 8 (assay at) [Surana 2014]
pH range in Japanese encephalitis virus: 6-9 (pH 6: about 10% of maximal activity, pH 9: about 20% of maximal activity) [Yu 2007]
Temperature optimum in Japanese encephalitis virus: 30 °C [Yu 2007]; 30-37 °C (assay at) [Surana 2014]
Temperature range in Japanese encephalitis virus: 25-40 °C (25°C: about 55% of maximal activity, 40°C: about 20% of maximal activity) [Yu 2007]
pH stability in Japanese encephalitis virus: 8 (rapid decrease of activity above pH 8) [Kim 2007]
Crystal structure in Japanese encephalitis virus: purified recombinant enzyme in apo-form or in complex with ATP or GTP, jRdRp (0.08 mM) is incubated with GTP/ATP (5 mM) for 30 min before setting crystallization trials, screening and method optimization, hanging drop vapour diffusion method, mixing of protein-ATP/GTP with 10-18% w/v PEG 4000, 100 mM Tris-Cl buffer, pH 8.0, and 7% v/v 1-propanol, 25°C, for the apo-enzyme mixing of 0.096 mM protein with 10-15% PEG 5000 mono methyl ether, 100 mM Tris-Cl, pH 8.0, and 200mM NaSCN, 25°C, X-ray diffraction structure determination and analysis at 2.28-3.65 A resolution, molecular replacement using the apo-enzyme structures of WNV and DENV, PDB IDs 2HFZ and 2J7W, as search models [Surana 2014]
Cloning in Japanese encephalitis virus: expressed in Escherichia coli XL1 Blue cells [Yu 2007]; expression of wild-type and mutant enzymes in Escherichia coli [Yu 2007]; enzymatically active full-length recombinant JEV NS5 protein with a hexahistidine tag at the N-terminus is expressed in Escherichia coli [Kim 2007]; expressed in Escherichia coli [Kim 2007]; the gene segment corresponding to the RdRp module corresponds to amino acid 272905 of the NS5 protein, recombinant expression of the enzyme as N-terminally GST-tagged protein in Escherichia coli strain C41(DE3) [Surana 2014]; expression in Escherichia coli [Konkolova 2020]
Purification in Japanese encephalitis virus: Talon IMAC resin column chromatography [Yu 2007]; enzymatically active full-length recombinant JEV NS5 protein with a hexahistidine tag at the N-terminus [Kim 2007]; SP-Sepharose column chromatography [Kim 2007]; recombinant N-terminally GST-tagged enzyme from Escherichia coli strain C41(DE3) by glutathione affinity chromatography and gel filtration [Surana 2014]
Names used in Japanese encephalitis virus: JEV NS5 protein [Yu 2007]; NS5 protein [Yu 2007]; RDRP [Yu 2007, Villordo 2009, Surana 2014, Konkolova 2020, BRENDA reference 760229]; RNA-dependent RNA polymerase [Yu 2007, Kim 2007, Yang 2009, Surana 2014, Konkolova 2020, BRENDA reference 760229]; JEV NS5 (nonstructural protein that carries both methyltransferase and RNA-dependent RNA polymerase (RdRp) domains) [Kim 2007]; JEV RdRp [Kim 2007]; NS5 RdRp (NS5 is a viral nonstructural protein that carries both methyltransferase and RNA-dependent RNA polymerase domains, it is a key component of the viral RNA replicase complex that presumably includes other viral nonstructural and cellular proteins) [Kim 2007]; NS5 [Yang 2009, Villordo 2009, Konkolova 2020]; jRdRp [Surana 2014]; NS5 (consists of a C-terminal RNA-dependent RNA polymerase domain and an N-terminal methyltransferase domain) [BRENDA reference 760229]

Protein in Measles morbillivirus: Vero cells infected with [Seifried 1978]; studied in [Koch 2007, White 2007, Sun 2007, Sun 2008, Fuentes 2010]
Natural substrates and products in Measles morbillivirus: the enzyme consists of the phosphoprotein and the large protein, that are both essential for viral synthesis [Fuentes 2010]
Substrates and products in Measles morbillivirus: nucleoside triphosphate + RNAn -> diphosphate + RNAn+1 (the polymerase product anneals only to measles RNA and not to Vero cell RNA) [Seifried 1978]; nucleoside triphosphate + RNAn -> diphosphate + RNAn+1 [White 2007, Sun 2007, Sun 2008]
Inhibitors (-) in Measles morbillivirus: 1-methyl-N-[4-(pyrrolidin-1-ylsulfonyl)phenyl]-3-(trifluoromethyl)-1H-pyrazole-5-carboxamide (first-in-class nonnucleoside inhibitor of RNA-dependent RNA polymerase complex activity, highly active against multiple primary isolates of diverse measles virus genotypes circulating worldwide, high developmental potential as a potent therapeutic against measles virus, active concentrations of 35-145 nM) [Koch 2007]; 1-methyl-3-(trifluoromethyl)-N-[4-(pyrrolidinylsulfonyl)-phenyl]-1H-pyrazole-5-carboxamide (specific inhibitor, inhibits RdRp complex activity) [White 2007]; (2S)-1-[[4-([[1-methyl-3-(trifluoromethyl)-1H-pyrazol-5-yl]carbonyl]amino)phenyl]sulfonyl]pyrrolidine-2-carboxylic acid [Sun 2007]; 1,3-dimethyl-N-[4-(pyrrolidin-1-ylsulfonyl)phenyl]-1H-pyrazole-5-carboxamide [Sun 2007]; 1-methyl-3-(trifluoromethyl)-N-[4-(pyrrolidinylsulfonyl)phenyl]-1H-pyrazole-5-carboxamide [Sun 2007]; 1-methyl-5-[[4-(pyrrolidin-1-ylsulfonyl)phenoxy]methyl]-3-(trifluoromethyl)-1H-pyrazole [Sun 2007]; 1-methyl-N-[4-(morpholin-4-ylsulfonyl)phenyl]-3-(trifluoromethyl)-1H-pyrazole-5-carboxamide [Sun 2007]; 1-methyl-N-[4-(piperazin-1-ylsulfonyl)phenyl]-3-(trifluoromethyl)-1H-pyrazole-5-carboxamide [Sun 2007]; 1-methyl-N-[4-(piperidin-1-ylsulfonyl)phenyl]-3-(trifluoromethyl)-1H-pyrazole-5-carboxamide [Sun 2007]; 1-phenyl-N-[4-(pyrrolidin-1-ylsulfonyl)phenyl]-3-(trifluoromethyl)-1H-pyrazole-5-carboxamide [Sun 2007]; 1-[1-methyl-3-(trifluoromethyl)-1H-pyrazol-5-yl]-2-[4-(pyrrolidin-1-ylsulfonyl)phenyl]ethanol [Sun 2007]; 1-[1-methyl-3-(trifluoromethyl)-1H-pyrazol-5-yl]-2-[4-(pyrrolidin-1-ylsulfonyl)phenyl]ethanone [Sun 2007]; 1-[[4-([[1-methyl-3-(trifluoromethyl)-1H-pyrazol-5-yl]carbonyl]amino)phenyl]sulfonyl]piperidine-2-carboxylic acid [Sun 2007]; 2-([[1-methyl-3-(trifluoromethyl)-1H-pyrazol-5-yl]carbonyl]amino)-5-(pyrrolidin-1-ylsulfonyl)phenyl 1-methyl-3-(trifluoromethyl)-1H-pyrazole-5-carboxylate [Sun 2007]; 2-bromo-5-methoxy-N-[4-(pyrrolidin-1-ylsulfonyl)phenyl]benzamide [Sun 2007]; 2-chloro-4-nitro-N-[4-(pyrrolidin-1-ylsulfonyl)phenyl]benzamide [Sun 2007]; 2-fluoro-N-[4-(pyrrolidin-1-ylsulfonyl)phenyl]-5-(trifluoromethyl)benzamide [Sun 2007]; 2-methyl-N-[4-(pyrrolidin-1-ylsulfonyl)phenyl]-6-(trifluoromethyl)pyridine-3-carboxamide [Sun 2007]; 2-nitro-N-[4-(pyrrolidin-1-ylsulfonyl)phenyl]-4-(trifluoromethyl)benzamide [Sun 2007]; 3-tert-butyl-1-methyl-N-[4-(pyrrolidin-1-ylsulfonyl)phenyl]-1H-pyrazole-5-carboxamide [Sun 2007]; 4-(chloromethyl)-N-[4-(pyrrolidin-1-ylsulfonyl)phenyl]benzamide [Sun 2007]
Inhibitors (-) in Measles morbillivirus: 4-amino-2-chloro-N-[4-(pyrrolidin-1-ylsulfonyl)phenyl]benzamide [Sun 2007]; 4-bromo-N-[4-(pyrrolidin-1-ylsulfonyl)phenyl]benzamide [Sun 2007]; 4-fluoro-N-[4-(pyrrolidin-1-ylsulfonyl)phenyl]benzamide [Sun 2007]; N,N'-[4-(pyrrolidin-1-ylsulfonyl)benzene-1,2-diyl]bis[1-methyl-3-(trifluoromethyl)-1H-pyrazole-5-carboxamide] [Sun 2007]; N-[2-amino-4-(pyrrolidin-1-ylsulfonyl)phenyl]-1-methyl-3-(trifluoromethyl)-1H-pyrazole-5-carboxamide [Sun 2007]; N-[2-hydroxy-4-(pyrrolidin-1-ylsulfonyl)phenyl]-1-methyl-3-(trifluoromethyl)-1H-pyrazole-5-carboxamide [Sun 2007]; N-[4-(1H-indol-1-ylsulfonyl)phenyl]-1-methyl-3-(trifluoromethyl)-1H-pyrazole-5-carboxamide [Sun 2007]; N-[4-(pyrrolidin-1-ylsulfonyl)phenyl]-1,3-benzothiazole-2-carboxamide [Sun 2007]; N-[4-(pyrrolidin-1-ylsulfonyl)phenyl]-1-[2-(trifluoromethyl)phenyl]-1H-imidazole-2-carboxamide [Sun 2007]; N-[4-(pyrrolidin-1-ylsulfonyl)phenyl]-2-(trifluoromethyl)benzamide [Sun 2007]; N-[4-(pyrrolidin-1-ylsulfonyl)phenyl]-3-(trifluoromethyl)benzamide [Sun 2007]; N-[4-(pyrrolidin-1-ylsulfonyl)phenyl]-4-(trifluoromethyl)benzamide [Sun 2007]; N-[4-(pyrrolidin-1-ylsulfonyl)phenyl]furan-2-carboxamide [Sun 2007]; N-[4-(pyrrolidin-1-ylsulfonyl)phenyl]thiophene-2-carboxamide [Sun 2007]; N-[[1-methyl-3-(trifluoromethyl)-1H-pyrazol-5-yl]methyl]-4-(pyrrolidin-1-ylsulfonyl)aniline [Sun 2007]; phenyl 1-[[4-([[1-methyl-3-(trifluoromethyl)-1H-pyrazol-5-yl]carbonyl]amino)phenyl]sulfonyl]-L-prolinate [Sun 2007]; 1-(1-methylethyl)-N-[4-[(2-methylpiperidin-1-yl)sulfonyl]phenyl]-3-(trifluoromethyl)-1H-pyrazole-5-carboxamide [Sun 2008]; 1-benzyl-N-[4-[(2-methylpiperidin-1-yl)sulfonyl]phenyl]-3-(trifluoromethyl)-1H-pyrazole-5-carboxamide [Sun 2008]; 1-ethyl-N-[4-[(2-methylpiperidin-1-yl)sulfonyl]phenyl]-3-(trifluoromethyl)-1H-pyrazole-5-carboxamide [Sun 2008]; 1-methyl-3-(trifluoromethyl)-N-[4-pyrrolidinylsulfonylphenyl]-1H-pyrazole-5-carboxamide [Sun 2008]; 1-methyl-4-(trifluoromethyl)-N-(4-[[4-(trifluoromethyl)piperidin-1-yl]sulfonyl]phenyl)-1H-pyrrole-2-carboxamide [Sun 2008]; 1-methyl-N-[4-(morpholin-4-ylsulfonyl)phenyl]-4-(trifluoromethyl)-1H-pyrrole-2-carboxamide [Sun 2008]; 1-methyl-N-[4-(piperazin-1-ylsulfonyl)phenyl]-4-(trifluoromethyl)-1H-pyrrole-2-carboxamide [Sun 2008]; 1-methyl-N-[4-(piperidin-1-ylsulfonyl)phenyl]-4-(trifluoromethyl)-1H-pyrrole-2-carboxamide [Sun 2008]; 1-methyl-N-[4-[(2-methylpiperidin-1-yl)sulfonyl]phenyl]-3-(trifluoromethyl)-1H-pyrazole-5-carboxamide [Sun 2008]; 1-methyl-N-[4-[(2-methylpiperidin-1-yl)sulfonyl]phenyl]-4-(trifluoromethyl)-1H-pyrrole-2-carboxamide [Sun 2008]
Inhibitors (-) in Measles morbillivirus: 1-methyl-N-[4-[(4-methylpiperidin-1-yl)sulfonyl]phenyl]-4-(trifluoromethyl)-1H-pyrrole-2-carboxamide [Sun 2008]; 1-[[4-([[1-methyl-4-(trifluoromethyl)-1H-pyrrol-2-yl]carbonyl]amino)phenyl]sulfonyl]piperidine-3-carboxylic acid [Sun 2008]; 1-[[4-([[1-methyl-4-(trifluoromethyl)-1H-pyrrol-2-yl]carbonyl]amino)phenyl]sulfonyl]proline [Sun 2008]; 2-[5-[[4-(pyrrolidin-1-ylsulfonyl)phenyl]carbamoyl]-3-(trifluoromethyl)-1H-pyrazol-1-yl]benzoic acid [Sun 2008]; 4-bromo-1-methyl-N-[4-(pyrrolidin-1-ylsulfonyl)phenyl]-3-(trifluoromethyl)-1H-pyrazole-5-carboxamide [Sun 2008]; benzyl 1-[[4-([[1-methyl-4-(trifluoromethyl)-1H-pyrrol-2-yl]carbonyl]amino)phenyl]sulfonyl]prolinate [Sun 2008]; cyclohexyl 4-([[1-methyl-3-(trifluoromethyl)-1H-pyrazol-5-yl]carbonyl]amino)benzenesulfonate [Sun 2008]; methyl 1-[[4-([[1-methyl-4-(trifluoromethyl)-1H-pyrrol-2-yl]carbonyl]amino)phenyl]sulfonyl]piperidine-2-carboxylate [Sun 2008]; methyl 2-[5-[[4-(pyrrolidin-1-ylsulfonyl)phenyl]carbamoyl]-3-(trifluoromethyl)-1H-pyrazol-1-yl]benzoate [Sun 2008]; N,1-dimethyl-N-[4-(piperidin-1-ylsulfonyl)phenyl]-3-(trifluoromethyl)-1H-pyrazole-5-carboxamide [Sun 2008]; N-(4-[[2-(hydroxymethyl)piperidin-1-yl]sulfonyl]phenyl)-1-methyl-4-(trifluoromethyl)-1H-pyrrole-2-carboxamide [Sun 2008]; N-(4-[[4-(methoxymethylidene)piperidin-1-yl]sulfonyl]phenyl)-1-methyl-4-(trifluoromethyl)-1H-pyrrole-2-carboxamide [Sun 2008]; N-(4-[[4-(tert-butoxyamino)piperazin-1-yl]sulfonyl]phenyl)-1-methyl-4-(trifluoromethyl)-1H-pyrrole-2-carboxamide [Sun 2008]; N-[4-(1H-indol-1-ylsulfonyl)phenyl]-1-methyl-4-(trifluoromethyl)-1H-pyrrole-2-carboxamide [Sun 2008]; N-[4-(azepan-1-ylsulfonyl)phenyl]-1-methyl-4-(trifluoromethyl)-1H-pyrrole-2-carboxamide [Sun 2008]; N-[4-(azocan-1-ylsulfonyl)phenyl]-1-methyl-4-(trifluoromethyl)-1H-pyrrole-2-carboxamide [Sun 2008]; N-[4-(cyclohexylsulfamoyl)phenyl]-1-methyl-3-(trifluoromethyl)-1H-pyrazole-5-carboxamide [Sun 2008]; N-[4-(diethylsulfamoyl)phenyl]-1-methyl-4-(trifluoromethyl)-1H-pyrrole-2-carboxamide [Sun 2008]; N-[4-(dimethylsulfamoyl)phenyl]-1-methyl-4-(trifluoromethyl)-1H-pyrrole-2-carboxamide [Sun 2008]; N-[4-(diprop-2-en-1-ylsulfamoyl)phenyl]-1-methyl-4-(trifluoromethyl)-1H-pyrrole-2-carboxamide [Sun 2008]; N-[4-(dipropylsulfamoyl)phenyl]-1-methyl-4-(trifluoromethyl)-1H-pyrrole-2-carboxamide [Sun 2008]; N-[4-([4-[2-(2-hydroxyethoxy)ethyl]piperazin-1-yl]sulfonyl)phenyl]-1-methyl-4-(trifluoromethyl)-1H-pyrrole-2-carboxamide [Sun 2008]; N-[4-[(2,6-dimethylpiperidin-1-yl)sulfonyl]phenyl]-1-methyl-4-(trifluoromethyl)-1H-pyrrole-2-carboxamide [Sun 2008]
Inhibitors (-) in Measles morbillivirus: N-[4-[(2-ethylpiperidin-1-yl)sulfonyl]phenyl]-1-methyl-4-(trifluoromethyl)-1H-pyrrole-2-carboxamide [Sun 2008]; N-[4-[(4-aminopiperidin-1-yl)sulfonyl]phenyl]-1-methyl-4-(trifluoromethyl)-1H-pyrrole-2-carboxamide [Sun 2008]; N-[4-[(4-hydroxypiperidin-1-yl)sulfonyl]phenyl]-1-methyl-4-(trifluoromethyl)-1H-pyrrole-2-carboxamide [Sun 2008]; N-[4-[(4-tert-butoxypiperazin-1-yl)sulfonyl]phenyl]-1-methyl-4-(trifluoromethyl)-1H-pyrrole-2-carboxamide [Sun 2008]; N-[4-[bis(1-methylethyl)sulfamoyl]phenyl]-1-methyl-4-(trifluoromethyl)-1H-pyrrole-2-carboxamide [Sun 2008]; N-[4-[bis(2-methylpropyl)sulfamoyl]phenyl]-1-methyl-4-(trifluoromethyl)-1H-pyrrole-2-carboxamide [Sun 2008]; tert-butyl 1-[[4-([[1-methyl-4-(trifluoromethyl)-1H-pyrrol-2-yl]carbonyl]amino)phenyl]sulfonyl]piperidine-2-carboperoxoate [Sun 2008]
Post-translational modification in Measles morbillivirus: phosphoprotein (the enzyme consists of the phosphoprotein and the large protein, phosphorylation of the phosphoprotein at the CKII sites is not required, while phosphorylation by host kinases AKT1 and PLK1 are critical for paramyxovirus RNA synthesis with a regulatory role) [Fuentes 2010]
Subunits in Measles morbillivirus: the enzyme consists of the phosphoprotein and the large protein, that are both essential for viral synthesis [Fuentes 2010]
Names used in Measles morbillivirus: RDRP [White 2007, Sun 2007, Sun 2008]; RNA-dependent RNA polymerase [White 2007, Sun 2007, Sun 2008, Fuentes 2010]

References:
[Seifried 1978] Seifried, A.S.; Albrecht, P.; Milstien, J.B. Characterization of an RNA-dependent RNA polymerase activity associated with Measles virus (1978), J. Virol., 25, 781-787.
[Zhong 1998] Zhong, W.; Gutshall, L.L.; Del Vecchio, A.M. Identification and characterization of an RNA-dependent RNA polymerase activity within the nonstructural protein 5B region of Bovine viral diarrhea virus (1998), J. Virol., 72, 9365-9369.
[Uchil 2003] Uchil, P.D.; Satchidanandam, V. Characterization of RNA synthesis, replication mechanism, and in vitro RNA-dependent RNA polymerase activity of Japanese encephalitis virus (2003), Virology, 307, 358-371.
[Choi 2004] Choi, K.H.; Groarke, J.M.; Young, D.C.; Kuhn, R.J.; Smith, J.L.; Pevear, D.C.; Rossmann, M.G. The structure of the RNA-dependent RNA polymerase from bovine viral diarrhea virus establishes the role of GTP in de novo initiation (2004), Proc. Natl. Acad. Sci. USA, 101, 4425-4430.
[Yu 2007] Yu, F.; Hasebe, F.; Inoue, S.; Mathenge, E.G.; Morita, K. Identification and characterization of RNA-dependent RNA polymerase activity in recombinant Japanese encephalitis virus NS5 protein (2007), Arch. Virol., 152, 1859-1869.
[Kim 2007] Kim, Y.G.; Yoo, J.S.; Kim, J.H.; Kim, C.M.; Oh, J.W. Biochemical characterization of a recombinant Japanese encephalitis virus RNA-dependent RNA polymerase (2007), BMC Mol. Biol., 8, 59.
[Koch 2007] Koch, U.; Narjes, F. Recent progress in the development of inhibitors of the hepatitis C virus RNA-dependent RNA polymerase (2007), Curr. Top. Med. Chem., 7, 1302-1329.
[White 2007] White, L.K.; Yoon, J.J.; Lee, J.K.; Sun, A.; Du, Y.; Fu, H.; Snyder, J.P.; Plemper, R.K. Nonnucleoside inhibitor of measles virus RNA-dependent RNA polymerase complex activity (2007), Antimicrob. Agents Chemother., 51, 2293-2303.
[Sun 2007] Sun, A.; Chandrakumar, N.; Yoon, J.J.; Plemper, R.K.; Snyder, J.P. Non-nucleoside inhibitors of the measles virus RNA-dependent RNA polymerase complex activity: Synthesis and in vitro evaluation (2007), Bioorg. Med. Chem. Lett., 17, 5199-5203.
[Sun 2008] Sun, A.; Yoon, J.J.; Yin, Y.; Prussia, A.; Yang, Y.; Min, J.; Plemper, R.K.; Snyder, J.P. Potent non-nucleoside inhibitors of the measles virus RNA-dependent RNA polymerase complex (2008), J. Med. Chem., 51, 3731-3741.
[Paeshuyse 2007] Paeshuyse, J.; Chezal, J.M.; Froeyen, M.; Leyssen, P.; Dutartre, H.; Vrancken, R.; Canard, B.; Letellier, C.; Li, T.; Mittendorfer, H.; Koenen, F.; Kerkhofs, P.; De Clercq, E.; Herdewijn, P.; Puerstinger, G.; Gueiffier, A.; Chavignon, O.; Teulade, J.C.; Neyts, J. The imidazopyrrolopyridine analogue AG110 is a novel, highly selective inhibitor of pestiviruses that targets the viral RNA-dependent RNA polymerase at a hot spot for inhibition of viral replication (2007), J. Virol., 81, 11046-11053.
[Yang 2009] Yang, S.; Liu, M.; Tien, C.; Chou, S.; Chang, R. Glyceraldehyde-3-phosphate dehydrogenase (GAPDH) interaction with 3 ends of Japanese encephalitis virus RNA and colocalization with the viral NS5 protein (2009), J. Biomed. Sci., 16, 40.
[Tonelli 2009] Tonelli, M.; Vazzana, I.; Tasso, B.; Boido, V.; Sparatore, F.; Fermeglia, M.; Paneni, M.S.; Posocco, P.; Pricl, S.; La Colla, P.; Ibba, C.; Secci, B.; Collu, G.; Loddo, R. Antiviral and cytotoxic activities of aminoarylazo compounds and aryltriazene derivatives (2009), Bioorg. Med. Chem., 17, 4425-4440.
[Fuentes 2010] Fuentes, S.M.; Sun, D.; Schmitt, A.P.; He, B. Phosphorylation of paramyxovirus phosphoprotein and its role in viral gene expression (2010), Future Microbiol., 5, 9-13.
[Villordo 2009] Villordo, S.M.; Gamarnik, A.V. Genome cyclization as strategy for flavivirus RNA replication (2009), Virus Res., 139, 230-239.
[Carta 2011] Carta, A.; Briguglio, I.; Piras, S.; Corona, P.; Boatto, G.; Nieddu, M.; Giunchedi, P.; Marongiu, M.E.; Giliberti, G.; Iuliano, F.; Blois, S.; Ibba, C.; Busonera, B.; La Colla, P. Quinoline tricyclic derivatives. Design, synthesis and evaluation of the antiviral activity of three new classes of RNA-dependent RNA polymerase inhibitors (2011), Bioorg. Med. Chem., 19, 7070-7084.
[Surana 2014] Surana, P.; Satchidanandam, V.; Nair, D.T. RNA-dependent RNA polymerase of Japanese encephalitis virus binds the initiator nucleotide GTP to form a mechanistically important pre-initiation state (2014), Nucleic Acids Res., 42, 2758-2773.
[Konkolova 2020] Konkolova, E.; Dejmek, M.; Hrebabecky, H.; Sala, M.; Boeserle, J.; Nencka, R.; Boura, E. Remdesivir triphosphate can efficiently inhibit the RNA-dependent RNA polymerase from various flaviviruses (2020), Antiviral Res., 182, 104899 .
[Musiu 2020] Musiu, S.; Castillo, Y.P.; Muigg, A.; Puerstinger, G.; Leyssen, P.; Froeyen, M.; Neyts, J.; Paeshuyse, J. Quinolinecarboxamides inhibit the replication of the bovine viral diarrhea virus by targeting a hot spot for the inhibition of pestivirus replication in the RNA-dependent RNA polymerase (2020), Molecules, 25, 1283 .
[BRENDA reference 760229] BRENDA reference 760229